Pathway: L-lysine biosynthesis via AAA pathway
Organism: Pyricularia oryzae (strain 70-15 / ATCC MYA-4617 / FGSC 8958) (Rice blast fungus) (Magnaporthe oryzae)

Class: Amino-acid biosynthesis

Sub-pathway: L-lysine from L-alpha-aminoadipate (fungal route)
Step 2 of 3: Saccharopine dehydrogenase [NADP(+), L-glutamate-forming], gene LYS3, UniProt Q9P4R4, EC 1.5.1.10
  L-saccharopine + NADP(+) + H2O = (S)-2-amino-6-oxohexanoate + L-glutamate + NADPH + H(+) [RHEA:10020]
